trimethylene-bis(4-hydroxyiminomethylpyridinium)
Homo sapiens, Comparative Toxicogenomics Database, MeSH C106320

Trimethylene-bis(4-hydroxyiminomethylpyridinium) results in decreased activity of protein:
- ACHE (PMID 26210933)

Interactions in context:
- trimethylene-bis(4-hydroxyiminomethylpyridinium) inhibits the reaction [cyclohexyl methylphosphonofluoridate results in decreased activity of ACHE protein] (PMID 26210933)
- trimethylene-bis(4-hydroxyiminomethylpyridinium) inhibits the reaction [Paraoxon results in decreased activity of ACHE protein] (PMID 26210933)
- trimethylene-bis(4-hydroxyiminomethylpyridinium) inhibits the reaction [tabun results in decreased activity of ACHE protein] (PMID 26210933)
